LINC00667 (Homo sapiens): relations recorded in Comparative Toxicogenomics Database

LINC00667 is affected by aristolochic acid A [PMID 33212167]; doxorubicin [PMID 29803840]; rotenone [PMID 29955902]; sunitinib [PMID 31533062]; temozolomide [PMID 31758290]; valproic acid [PMID 28001369].